Relations of Homo sapiens DEK in Comparative Toxicogenomics Database, through Pathway Commons
This database curates links between chemicals and genes. Its gene-to-gene pairs are inferred by rule, often only because both genes are linked to the same chemical, so the cited papers may not show a direct effect.

DEK catalyses a step that precedes the step catalysed by A2M [PMID 25720493, 28558019]; AQP9 [PMID 9733774, 28558019, 28798983]; CBS [PMID 28558019, 33180827]; FAM66C [PMID 28558019, 34418280]; FAS [PMID 10864002, 28558019]; INS [PMID 25720493, 28558019]; KCND2 [PMID 28558019, 34418280]; MIR23B [PMID 28558019, 34418280]; SLC16A1 [PMID 11785685, 15804185, 25719685, 28558019].
DEK changes the state of ABCC1 [PMID 15579473, 28558019]; ADIPOQ [PMID 24802182, 28558019]; AGER [PMID 19833897, 28558019]; AKR1B1 [PMID 11306073, 28558019]; ALB [PMID 16313995, 23791970, 28558019]; APOB [PMID 19489629, 28558019]; APOE [PMID 24802182, 28558019]; APP [PMID 22906069, 28558019]; AS3MT [PMID 22955273, 25349987, 28558019]; ATF4 [PMID 24515801, 28558019]; AZGP1 [PMID 24802182, 28558019]; BCHE [PMID 28558019, 31173753]; BID [PMID 12388107, 16219905, 19587355, 28558019]; C1R [PMID 24802182, 28558019]; C1S [PMID 24802182, 28558019]; CALU [PMID 24802182, 28558019]; CASP1 [PMID 27783111, 28558019, 30237538, 35607288, 35961541]; CASP3 [PMID 12140745, 17309078, 18004065, 18594523, 22524206, 23453443 and 11 more]; CASP7 [PMID 24515801, 28558019]; CASP8 [PMID 24515801, 28558019]; CASP9 [PMID 28558019, 30431688]; CCL2 [PMID 10919993, 16600694, 17665966, 19158351, 22036992, 23329836 and 3 more]; CCL3 [PMID 28558019, 36416909]; CCL5 [PMID 10919993, 28558019]; CEACAM1 [PMID 19924377, 28558019].
DEK changes the state of CEBPA [PMID 24376792, 28558019]; CEBPB [PMID 24376792, 28558019]; CEBPD [PMID 24376792, 28558019]; CFL1 [PMID 24802182, 28558019]; CHD2 [PMID 28558019, 29042441]; CHRNA4 [PMID 14645658, 28558019]; CHRNA7 [PMID 12626641, 19287501, 19498423, 28558019]; CHRNB2 [PMID 14645658, 28558019]; COL1A1 [PMID 24802182, 28558019]; COL1A2 [PMID 24802182, 28558019]; COL3A1 [PMID 24802182, 28558019]; COL4A2 [PMID 24802182, 28558019]; COL5A1 [PMID 24802182, 28558019]; COL6A1 [PMID 24802182, 28558019]; COL6A2 [PMID 24802182, 28558019]; CP [PMID 16756764, 28558019]; CTBP1 [PMID 18184656, 28558019]; CTBP2 [PMID 18184656, 28558019]; CTSL [PMID 24802182, 28558019]; CXCL5 [PMID 28558019, 32613381]; CXCL8 [PMID 10919993, 17665966, 20457211, 21682256, 28558019, 35264022 and 1 more]; CYP17A1 [PMID 18184656, 28558019]; CYP3A4 [PMID 18206979, 28558019]; DAXX [PMID 14505347, 28558019]; EDN1 [PMID 24376792, 28558019].
DEK changes the state of ENO1 [PMID 24802182, 28558019]; ENO2 [PMID 24802182, 28558019]; EP300 [PMID 25192544, 28558019]; ERBB2 [PMID 18655187, 28558019]; FN1 [PMID 16320596, 21829520, 24802182, 28558019]; GAPDH [PMID 21827172, 28558019]; GCG [PMID 838844, 28558019]; GH1 [PMID 838844, 28558019]; GHRL [PMID 28558019, 28834253]; GLRA1 [PMID 15081878, 28558019]; GPT [PMID 28558019, 37586544]; GSDMD [PMID 28558019, 35607288]; GSN [PMID 24802182, 28558019]; GSTA1 [PMID 12147362, 28558019]; GSTA3 [PMID 15454730, 15595823, 28558019]; GSTM1 [PMID 22085405, 28558019]; GSTZ1 [PMID 9396740, 11327815, 12852784, 15173170, 28558019]; HBB [PMID 25679220, 28558019, 28911973]; HIBCH [PMID 24802182, 28558019]; HIF1A [PMID 25192544, 28558019]; HMGB1 [PMID 19833897, 28558019]; HNF4A [PMID 17992261, 28558019]; HP [PMID 24802182, 28558019]; HRAS [PMID 9345283, 28558019]; HSP90AA1 [PMID 18655187, 28558019].
DEK changes the state of HSP90B1 [PMID 24802182, 28558019]; HSPB1 [PMID 24802182, 28558019]; HTT [PMID 11032734, 28558019]; ICAM1 [PMID 15304054, 28558019]; IFNG [PMID 17079650, 18214930, 28558019]; IL10 [PMID 18214930, 28558019]; IL13 [PMID 17079650, 18214930, 28558019]; IL18 [PMID 28558019, 34212273, 35607288]; IL1A [PMID 23999410, 28558019]; IL1B [PMID 19861503, 26341651, 28558019, 30031708, 30116142, 30802477 and 5 more]; IL4 [PMID 18214930, 28558019]; IL6 [PMID 14766238, 15304054, 15528032, 17079650, 17665966, 21682256 and 10 more]; INS [PMID 838844, 9032110, 10430617, 10967106, 15153144, 15531508 and 24 more]; IRS1 [PMID 10430617, 28558019]; JUN [PMID 19833897, 28478229, 28558019]; KCNMA1 [PMID 21413024, 28558019]; KCNMB1 [PMID 21413024, 28558019]; MAFA [PMID 28558019]; MAP1LC3B [PMID 28558019, 30677399]; MAP3K5 [PMID 14505347, 28558019]; MMP1 [PMID 28558019]; MMP2 [PMID 15147517, 26179980, 28558019]; MMP9 [PMID 15147517, 17015178, 28478229, 28558019]; MTOR [PMID 28558019]; NAMPT [PMID 23536823, 28558019].
DEK changes the state of NCOR1 [PMID 28558019, 33930463]; NFKB1 [PMID 17640567, 28558019]; NR2F1 [PMID 17992261, 28558019]; NR5A1 [PMID 18184656, 28558019]; PAIP2 [PMID 12820898, 28558019]; PARP1 [PMID 14660655, 16112521, 17309078, 24036456, 24515801, 26887594 and 2 more]; PEBP1 [PMID 24802182, 28558019]; PIK3R1 [PMID 10430617, 28558019]; PKM [PMID 23086999, 28558019]; PPARGC1A [PMID 28558019, 35445903]; PSMB5 [PMID 24802182, 28558019]; PTGDS [PMID 24802182, 28558019]; PTK2 [PMID 12140745, 14660655, 17065336, 17309078, 17640567, 18594523 and 16 more]; RELA [PMID 17640567, 19833897, 28478229, 28558019, 33930463]; S100A12 [PMID 19833897, 28558019]; S100A8 [PMID 19833897, 28558019]; S100A9 [PMID 24802182, 28558019]; SELE [PMID 15304054, 28558019]; SERPINE1 [PMID 16320596, 28558019]; SERPINF1 [PMID 24802182, 28558019]; SHBG [PMID 17992261, 28558019]; SIRT1 [PMID 24451382, 28558019]; SLC13A3 [PMID 12397032, 28558019]; SLC16A1 [PMID 28558019, 29851333]; SLC2A5 [PMID 12820898, 28558019].
DEK changes the state of SOD1 [PMID 12626432, 15620721, 28558019, 31162603]; SOD2 [PMID 17309078, 24802182, 28558019]; SRI [PMID 28558019, 33930463]; TAGLN [PMID 24802182, 28558019]; TAS1R1 [PMID 28558019, 33992720]; TAS1R2 [PMID 28558019, 33992720]; TAS1R3 [PMID 28558019, 33992720]; TCF19 [PMID 28558019, 29042441]; TGFB1 [PMID 17199790, 28558019]; TIMP1 [PMID 24802182, 28558019]; TNF [PMID 11726202, 17079650, 26341651, 28558019, 30031708, 30116142 and 7 more]; TNFRSF11B [PMID 19924377, 28558019]; TP53 [PMID 12807757, 28558019]; TXN [PMID 24802182, 28558019]; UCHL3 [PMID 24802182, 28558019]; VCAM1 [PMID 15304054, 28558019]; VEGFA [PMID 12147617, 28558019]; VIM [PMID 24802182, 28558019]; XBP1 [PMID 27064126, 28558019, 31022492]; XRCC5 [PMID 22926048, 28558019]; XRCC6 [PMID 22926048, 28558019]; YY1 [PMID 28558019, 35445903].
DEK controls consumption of NAD [PMID 28558019].
DEK controls production of 1-methylnicotinamide [PMID 28558019]; 4-methyl-2-oxopentanoic acid [PMID 28558019]; 5-oxo-L-proline [PMID 28558019]; Glucose [PMID 28558019]; Inositol [PMID 28558019]; L-alanine [PMID 28558019]; Lactic Acid [PMID 28558019]; PHOSPHOCHOLINE [PMID 28558019]; choline [PMID 28558019]; creatine [PMID 28558019]; formic acid [PMID 28558019]; fructose [PMID 28558019]; glutathione [PMID 28558019]; glycine [PMID 28558019]; pyruvic acid [PMID 28558019]; succinic acid [PMID 28558019]; taurine [PMID 28558019].
DEK has its state changed by ADIPOQ [PMID 19081562, 23071688]; AKR1C3 [PMID 19010312, 20036328, 23071688]; BMP15 [PMID 22366471, 23071688]; BMP2 [PMID 23071688, 23313114]; CGA [PMID 19501113, 20378682, 22451503, 23071688]; CGB3 [PMID 8263139, 18191855, 19368227, 20130263, 22429990, 22461451 and 2 more]; CGB5 [PMID 8263139, 18191855, 19368227, 20130263, 22429990, 22461451 and 2 more]; CGB8 [PMID 8263139, 18191855, 19368227, 20130263, 22429990, 22461451 and 2 more]; COMT [PMID 15288375, 23071688]; CYP19A1 [PMID 9435150, 16024248, 16030167, 16054388, 16569475, 21259292 and 4 more]; CYP1A1 [PMID 23071688, 31374317]; CYP2C19 [PMID 9714305, 23071688]; ESR1 [PMID 16061840, 23071688]; ESRRA [PMID 20351196, 23071688]; FGF8 [PMID 23071688]; FGF9 [PMID 22798350, 23071688]; FSHB [PMID 8263139, 17028438, 18535249, 19081562, 19501113, 22067323 and 12 more]; GDF9 [PMID 22366471, 23071688]; HSD17B1 [PMID 16054388, 18855374, 23071688]; HSD17B12 [PMID 16166196, 17280614, 17641292, 23071688]; HSD17B2 [PMID 16054388, 23071688]; HSD17B4 [PMID 16054388, 23071688]; HSD17B7 [PMID 16054388, 23071688]; IGF1 [PMID 17656051, 19081562, 21239528, 21315524, 22798350, 23071688 and 2 more]; IGF2 [PMID 23071688, 24055520].
DEK has its state changed by LHB [PMID 8263139, 19394185, 23071688, 23433069]; NAMPT [PMID 23071688, 23315983]; OGA; PRL [PMID 2943108, 12650681, 23071688]; SULT1E1 [PMID 23071688]; TGFB1 [PMID 18635743, 23071688]; TNF [PMID 16030167, 23071688].
DEK is affected by (+)-catechin [PMID 15465739]; 17beta-estradiol [PMID 23071688]; 17beta-hydroxy-17-methylestra-4,9,11-trien-3-one [PMID 23071688]; 2,4,6-tribromophenol [PMID 31675489]; 2,4-dibromophenyl 2,4,6-tribromophenyl ether [PMID 31675489]; 3,3',5,5'-tetrabromobisphenol A [PMID 31675489]; FR900359 [PMID 37730182]; N(alpha)-methyl-L-tryptophan [PMID 31054353]; N-methyl-N'-nitro-N-nitrosoguanidine [PMID 12634122]; Resveratrol [PMID 12002526, 19167446]; acetylsalicylic acid [PMID 15928584]; aflatoxin B1 [PMID 20106945, 27153756]; all-trans-retinoic acid [PMID 17218384]; antimycin A [PMID 33512557]; aristolochic acid A [PMID 33212167]; atrazine [PMID 22378314]; bis(2-chloroethyl) sulfide [PMID 25102026]; bisphenol A [PMID 29275510, 30903817, 31675489, 33221593]; cadmium dichloride [PMID 26472689]; caffeine [PMID 35688186]; calcitriol [PMID 21592394]; cobalt dichloride [PMID 19320972]; copper(II) sulfate [PMID 19549813]; coumarin [PMID 35688186]; coumestrol [PMID 19167446].
DEK is affected by cyclosporin A [PMID 20106945, 25562108]; decabromodiphenyl ether [PMID 31675489]; dicrotophos [PMID 28302478]; doxorubicin [PMID 16579640, 29803840]; enzyme inhibitor [PMID 23301498]; folic acid [PMID 17320366]; fulvestrant [PMID 23071688]; geraniol [PMID 27683099]; ivermectin [PMID 32959892]; kojic acid [PMID 16595896]; perfluorooctane-1-sulfonic acid [PMID 27153767]; picoxystrobin [PMID 33512557]; progesterone [PMID 23071688]; pyrimidifen [PMID 33512557]; quercetin [PMID 21632981, 35688186]; ribonucleotide; rotenone [PMID 33512557]; tamoxifen [PMID 23071688]; tebufenpyrad [PMID 33512557]; temozolomide [PMID 31758290]; testosterone [PMID 21592394]; titanium dioxide [PMID 24023007]; trichostatin A [PMID 28542535]; valproic acid [PMID 28001369].
DEK is in a complex with ESR1; MYC.